A KEGG ortholog group

Pathways:
* Biosynthesis of vancomycin group antibiotics (map01055)

Functional classification:
* KEGG Orthology (KO) > Brite Hierarchies > Protein families: metabolism > Polyketide biosynthesis proteins
* KEGG Orthology (KO) > Brite Hierarchies > Protein families: metabolism > Cytochrome P450
* Polyketide biosynthesis proteins > Nonribosomal peptide tailoring proteins > Oxygenase
* Cytochrome P450 > Cytochrome P450, bacteria type > CYP165 family

This ortholog is oxidation protein CepE.
KEGG ortholog K16445
Symbol: cepE, oxyA, CYP165A3

Cross-references:
* COG: COG2124

References:
* Xu L et al. Complete genome sequence and comparative genomic analyses of the vancomycin-producing Amycolatopsis orientalis. BMC Genomics 15:363 (2014) doi:10.1186/1471-2164-15-363
* Zerbe K et al. Crystal structure of OxyB, a cytochrome P450 implicated in an oxidative phenol coupling reaction during vancomycin biosynthesis. J Biol Chem 277:47476-85 (2002) doi:10.1074/jbc.M206342200
